# Respiratory chain complex I (beta subunit), mitochondrial
Organism: Bos taurus
Source: CORUM 5.0

Subunits:
- MT-ND4
- MT-ND5
- NDUFAB1
- NDUFB1
- NDUFB10
- NDUFB2
- NDUFB4
- NDUFB5
- NDUFB6
- NDUFB7
- NDUFB8
- NDUFB9